zgc:77112 (ZFIN:ZDB-GENE-040426-2219)
Organism: Danio rerio
Type: Gene Ontology causal activity model

Annotated activities:
- ppp1r3c2b acts causally upstream of or within response to yeast [direct assay: PMID 23947337]